A lipid-related gene of Drosophila melanogaster (LIPID MAPS Proteome Database).

Catalytic Activity: [Protein]-S(8)-aminomethyldihydrolipoyllysine + tetrahydrofolate = [protein]-dihydrolipoyllysine + 5,10- methylenetetrahydrofolate + NH(3).
Function: The glycine cleavage system catalyzes the degradation of glycine.
Similarity: Belongs to the GcvT family.
Subunit: The glycine cleavage system is composed of four proteins: P, T, L and H.
GO function: aminomethyltransferase activity (IEA); transaminase activity (IEA)
GO process: glycine catabolic process (IEA)
GO component: cytoplasm (IEA); lipid particle (IDA)
Domains: GCST/DmdA; GCS_T; GCV_T_C; GCV_T_N; GcvT/YgfZ_C; TrmE/GcvT_dom1

Name of this entry: CG6415, CG6415 gene product from transcript CG6415-RA (Drosophila melanogaster).